L-fucose metabolism in Salmonella paratyphi A (strain ATCC 9150 / SARB42)

Class: Carbohydrate metabolism

Member: L-fucose mutarotase, gene fucU (SPA2842), UniProt Q5PEK7, EC 5.1.3.29
  alpha-L-fucose = beta-L-fucose [RHEA:25580]
  Location: Cytoplasm
  Evidence for the pathway: by sequence model
